Transport systems of one family in the Transporter Classification Database (α-Type Channels).

SARS-CoV Viroporin tetrameric ion channel. Protein 3a is of 274 aas and 3 TMSs. It activates the Nod-like receptor family members which are pyrin domain-containing 3 (NLRP3)proteins that regulate the secretion of proinflammatory cytokines such as interleukin 1 beta (IL-1beta) and IL-18. K+ efflux and mitochondrial reactive oxygen species are important for SARS-CoV 3a-induced NLRP3 inflammasome activation (Chen et al. 2019). Viroporin 3a exhibits allosteric properties (Tee et al. 2021).
Example: SARS-Caronavirus Viroporin (Protein 3a) (P59632) [Animal Viruses]
Substrates: ion
Protein: 3a (P59632) - ORF3a protein - Severe acute respiratory syndrome coronavirus (SARS-CoV) - 2 TMS - Virion / Multi-pass membrane protein
PMIDs: 12730500, 12730501, 12853594, 12876307, 15135062, 15194747, 15763150, 15781262, 15709039, 16014971, 15958670, 16474139, 16352545, 16894145

Orf3 of 249 aas and 3 putative TMSs
Example: Orf3 of Zaria bat coronavirus (F1BYM0) [Viruses]
Substrates: molecule
Protein: F1BYM0 - Putative ORF3 protein - Zaria bat coronavirus - 4 TMS

The NS3 protein of 230aas and 3 N-terminal TMSs as well as 3 potential C-terminal TMSs of low hydrophobicity.
Example: NS3 of Bat coronavirus HKU9-5-1 (E0ZN37) [Viruses]
Substrates: molecule
Protein: E0ZN37 - Putative uncharacterized protein NS3 - Bat coronavirus HKU9-5-1 - 6 TMS

Orf3 of 238aas and 3 putative TMSs
Example: Orf3 of Eidolon bat coronavirus (F1DAZ2) [Viruses]
Substrates: molecule
Protein: F1DAZ2 - ORF3 protein - Eidolon bat coronavirus/Kenya/KY24/2006 - 4 TMS

Orf3a of 275 aas and 3 central TMSs. Orf3a forms homodimers and homotetramers and is a non-selective catioin channel that is blocked by polycation channel inhibitors (Kern et al. 2021). They carry a PDZ-binding domain, lending them the versatility to interact with more than 400 target proteins in infected host cells. Structural considerations have been discussed (Barrantes 2021). Naturally occurring mutations in ORF3a are common and have been analyzed, and 28 fully concerved residues in 70,000 sequences that probably have structural or functional roles were also identified (Bianchi et al. 2020). Viroporin 3a exhibits allosteric properties (Tee et al. 2021). It has been implicated in apoptosis and inhibition of autophagy. The structure of the dimer has been determined at 2.1 Å resolution by cryoEM (Kern et al. 2021). Pentamidine is a channel blocker of Orf3a (Zhang et al. 2022).
Example: Orf3a of severe acute respiratory syndrome (SARS) coronavirus 2
Substrates: inorganic cation
Protein: 3a (P0DTC3) - ORF3a protein - Severe acute respiratory syndrome coronavirus 2 (2019-nCoV) (SARS-CoV-2) - 2 TMS - Virion

Together, these records describe The Human SARS Coronavirus Viroporin (SARS-VP) Family (TC 1.A.57).